Pathway: selenocysteinyl-tRNA(Sec) biosynthesis
Organism: Natranaerobius thermophilus (strain ATCC BAA-1301 / DSM 18059 / JW/NM-WN-LF)

Class: Aminoacyl-tRNA biosynthesis

Sub-pathway: L-seryl-tRNA(Sec) from L-serine and tRNA(Sec)
Step 1 of 1: Serine--tRNA ligase, gene serS (Nther_0013), UniProt B2A2Z8, EC 6.1.1.11
  tRNA(Ser) + L-serine + ATP = L-seryl-tRNA(Ser) + AMP + diphosphate + H(+) [RHEA:12292]
  tRNA(Sec) + L-serine + ATP = L-seryl-tRNA(Sec) + AMP + diphosphate + H(+) [RHEA:42580]
  Location: Cytoplasm
  Function: Catalyzes the attachment of serine to tRNA(Ser). Is also able to aminoacylate tRNA(Sec) with serine, to form the misacylated tRNA L-seryl-tRNA(Sec), which will be further converted into selenocysteinyl-tRNA(Sec).
  Evidence for the pathway: by sequence model
